Caption: The three major pathways of alcohol metabolism. The primary pathway is initiated by alcohol dehydrogenase, a NAD+ requiring enzyme expressed at high levels in hepatocytes, which oxidizes ethanol to acetaldehyde. The second major pathway, the microsomal ethanol oxidizing system pathway, involves the NADPH-requiring enzyme cytochrome P450 enzyme 2E1, which is induced by chronic alcohol exposure. The third pathway for ethanol metabolism is carried out by catalase, a peroxisomal enzyme. ADH: Alcohol dehydrogenase; ALDH2: Aldehyde dehydrogenase; CYP2E1: Cytochrome P450 enzyme 2E1; HNE: 4-hydroxy-2-nonenal; LOOH: Lipid hydroperoxides; MDA: Malondialdehyde; MEOS: Microsomal ethanol oxidizing system; ROS: Reactive oxygen species.
Paper: Oxidative stress in alcohol-related liver disease. Huey K Tan, et al. World J Hepatol. 2020 Jul 27;12(7):332-349. PMC7407918, F1
Pathway figure: Three major pathways of alcohol metabolism
